DTTP biosynthesis in Thermosipho melanesiensis (strain DSM 12029 / CIP 104789 / BI429)

Class: Pyrimidine metabolism

Member: Flavin-dependent thymidylate synthase, gene thyX (Tmel_1909), UniProt A6LP90, EC 2.1.1.148
  dUMP + (6R)-5,10-methylene-5,6,7,8-tetrahydrofolate + NADPH + H(+) = dTMP + (6S)-5,6,7,8-tetrahydrofolate + NADP(+) [RHEA:29043]
  Cofactors: FAD
  Evidence for the pathway: by sequence model
